EYS (eyes shut homolog (Drosophila))
Signalling relations curated in SPIKE. Organism: Homo sapiens.

- Interacts with: MLH1 (Y2H) [PMID 16189514]